Activation of BIM and translocation to mitochondria
Signed pathway graph from Reactome. Organism: Homo sapiens.

phospho-dynein(DLC1) on microtubules is a complex of BIM sequestered to dynein (DLC1)
UniProt:O43521-1 BCL2L11 is released or formed from MAPK8, BIM sequestered to dynein (DLC1)
UniProt:O43521-1 BCL2L11 activates or gives rise to (+) UniProt:O43521-1 BCL2L11

Genes (2): BCL2L11, MAPK8